Action mechanism of GPs in T2DM model rats
Mechanisms of gypenosides in type 2 diabetes mellitus via regulation of m6A methylase METTL3/14 and demethylase FTO. 嘉懿 李, et al. Zhong Nan Da Xue Xue Bao Yi Xue Ban. 2025 Oct 28;50(10). PMC12949872, F8

GPs regulate m6A methylase and demethylase, which in turn increases the transcription level of related proteins. Additionally, GPs activate the PI3K/AKT signal pathway downstream of the insulin pathway, leading to increased glucose uptake by the target organs. By reducing insulin resistance and improving the disorder of glucose metabolism, GPs can effectively treat T2DM. GPs: Gypenosides; YTHDF1/2/3: YTH N6-methyladenosine RNA binding protein 1/2/3; GLUT4: Glucose transporter type 4; TBC1D4: TBC1 domain family member 4; YTHDC1/2: YTH domain containing 1/2; IGF2BP1/2/3: Insulin like growth factor 2 mRNA binding protein 1/2/3; METTL16: Methyltransferase like 3/14/16; WTAP: Wilms’ tumor 1 associating protein; ZC3H13: Zinc finger CCCH-Type containing 13; RBM15/15B: RNA binding motif protein 15/15B; IRS1: Insulin receptor substrate 1; EIF3: Eukaryotic translation initiation factor 3; ALKBH5: RNA demethylase alkB homologue 5

Candidate Homo sapiens genes, from OCR of the figure and alias matching: FTO, YTHDF3, YTHDF1, YTHDF2, YTHDC1, YTHDC2, METTL3, IGF2, IGF2BP1, ZC3H13, WTAP, RBM15
